Glycolysis in Methanococcoides burtonii (strain DSM 6242 / NBRC 107633 / OCM 468 / ACE-M)

Class: Carbohydrate degradation

Sub-pathway: D-glyceraldehyde 3-phosphate from glycerone phosphate
Step 1 of 1: Triosephosphate isomerase, gene tpiA (Mbur_1995), UniProt Q12UK2, EC 5.3.1.1
  D-glyceraldehyde 3-phosphate = dihydroxyacetone phosphate [RHEA:18585]
  Location: Cytoplasm
  Evidence for the pathway: by sequence model

Sub-pathway: pyruvate from D-glyceraldehyde 3-phosphate
Step 1 of 5: Glyceraldehyde-3-phosphate dehydrogenase, gene gap (Mbur_0851), UniProt Q12XM4, EC 1.2.1.59
  D-glyceraldehyde 3-phosphate + phosphate + NADP(+) = (2R)-3-phospho-glyceroyl phosphate + NADPH + H(+) [RHEA:10296]
  D-glyceraldehyde 3-phosphate + phosphate + NAD(+) = (2R)-3-phospho-glyceroyl phosphate + NADH + H(+) [RHEA:10300]
  Location: Cytoplasm
  Evidence for the pathway: by sequence model
Step 3 of 5: 2,3-bisphosphoglycerate-independent phosphoglycerate mutase, gene apgM (Mbur_1982), UniProt Q12UL5, EC 5.4.2.12
  (2R)-2-phosphoglycerate = (2R)-3-phosphoglycerate [RHEA:15901]
  Function: Catalyzes the interconversion of 2-phosphoglycerate and 3-phosphoglycerate.
  Evidence for the pathway: by sequence model
Step 3 of 5: 2,3-bisphosphoglycerate-independent phosphoglycerate mutase, gene gpmI (Mbur_1914), UniProt Q12UT0, EC 5.4.2.12
  (2R)-2-phosphoglycerate = (2R)-3-phosphoglycerate [RHEA:15901]
  Cofactors: Mn(2+)
  Function: Catalyzes the interconversion of 2-phosphoglycerate and 3-phosphoglycerate.
  Evidence for the pathway: by sequence model
Step 4 of 5: Enolase, gene eno (Mbur_1687), UniProt Q12VE5, EC 4.2.1.11
  (2R)-2-phosphoglycerate = phosphoenolpyruvate + H2O [RHEA:10164]
  Cofactors: Mg(2+)
  Location: Cytoplasm. Secreted. Cell surface
  Evidence for the pathway: by sequence model
